Organism: Mus musculus

Receptors in cell-cell communication lists:
- Klrb1 (Killer cell lectin-like receptor subfamily B member 1): listed by CellChatDB v2; CLEC signalling; cell-cell contact; PMID 24223577
- Klrb1a (Killer cell lectin-like receptor subfamily B member 1A): listed by CellChatDB v2; CLEC signalling; cell-cell contact; PMID 24223577
- Klrb1b (Killer cell lectin-like receptor subfamily B member 1B allele A): listed by CellChatDB v2; CLEC signalling; cell-cell contact; PMID 24223577
- Klrb1c (Killer cell lectin-like receptor subfamily B member 1C): listed by CellChatDB v2; CLEC signalling; cell-cell contact; PMID 24223577
- Klrb1f (Killer cell lectin-like receptor subfamily B member 1F): listed by CellChatDB v2; CLEC signalling; cell-cell contact; PMID 24223577

Ligand: Clec2f
Protein name: C-type lectin domain family 2 member F